Candidate Homo sapiens genes, from OCR of the figure and alias matching: MGA, KLHL27, DHCR7

Caption: The branched isoprenoid pathway. The major metabolic flux is through the cholesterol pathway, with rate-limiting step at the level of HMG-CoA reductase (HMGR). AY9944 blocks this pathway at the level of sterol-Δ7-reductase (7-dehydrocholesterol reductase, DHCR7), resulting in accumulation of 7DHC and reduced steady-state levels of cholesterol. Farnesyl pyrophosphate (FPP) is the major branch-point intermediate in this pathway, and is an obligate biogenic precursor (through the enzymatic action of cis-prenyltransferase) of dolichol. The mevalonate shunt can divert carbon flux away from this pathway at the level of isopentenyl pyrophosphate (IPP) via its isomer, dimethylallyl pyrophosphate (DMAPP), resulting in formation of 3-methylglutaconic acid (MGA), which is a metabolite of leucine degradation
Paper: Hepatic Isoprenoid Metabolism in a Rat Model of Smith-Lemli-Opitz Syndrome. R. Kennedy Keller, et al. Lipids. ;48(3):219-229. PMC3595616, Fig. 1
Pathway figure: The branched isoprenoid pathway
